lpxA (Acyl-[acyl-carrier-protein]--UDP-N-acetylglucosamine O-acyltransferase, P0A722), Escherichia coli K-12

Lipid metabolism enzyme curated in SwissLipids (SLP:000001883). Curated reactions: 1.

- 1 UDP-N-acetyl-alpha-D-glucosamine + 1 (3R)-hydroxytetradecanoyl-[ACP] => 1 UDP-3-O-[(3R)-3-hydroxytetradecanoyl]-N-acetyl-alpha-D-glucosamine + 1 holo-[ACP] [RHEA:13926]